Ribosomal protein S6 kinase beta-1 (RPS6KB1, UniProt P23443)

Organism: Homo sapiens
EC: 2.7.11.1

Reactions it takes part in:
RAC-alpha serine/threonine-protein kinase with phosphorylation  => Ribosomal protein S6 kinase beta-1
Serine/threonine-protein kinase mTOR => Ribosomal protein S6 kinase beta-1
PPP2CA => Ribosomal protein S6 kinase beta-1
Ribosomal protein S6 kinase beta-1 => [40S ribosomal protein S6 (RPS6):Eukaryotic translation initiation factor 3 subunit A (EIF3A):40S Ribosomal Subunit] + Eukaryotic translation initiation factor 4B (EIF4B)

Function:
Acts to integrate nutrient and growth factor signals in regulation of protein synthesis, cell proliferation, cell growth, cell cycle progression and cell survival. Downstream effector of the mTOR signaling pathway. Phosphorylates specifically ribosomal protein S6 in response to insulin or several classes of mitogens. During translation initiation, the inactive form associatess with the eIF-3 complex under conditions of nutrient depletion. Mitogenic stimulation leads to phosphorylation and dissociation from the eIF-3 complex and the free activated form can phosphorylate other translational targets including EIF4B. Promotes protein synthesis by phosphorylating PDCD4 at 'Ser-67' and targeting it for degradation. Phosphorylates RICTOR leading to regulation of mammalian target of rapamycin complex 2 (mTORC2) signaling; probably phosphorylates RICTOR at 'Thr-1135'. Phosphorylates IRS1 at multiple serine residues coupled with insulin resistance; probably phosphorylates IRS1 at 'Ser-270'. Required for TNF-alpha induced IRS-1 degradation. Phosphorylates EEF2K in response to IGF1 and inhibits EEF2K activity. Phosphorylates BAD at 'Ser-99' in response to IGF1 leading to BAD inactivation and inhibition of BAD-induced apoptosis. Phosphorylates mitochondrial RMP leading to dissociation of a RMP:PPP1CC complex; probably phosphorylates RMP at 'Ser-99'. The free mitochondrial PPP1CC can dephosphorylate RPS6KB1 at Thr-412 which is proposed to be a negative feed back mechanism for the RPS6KB1 antiapoptotic function. Phosphorylates GSK3B at 'Ser-9' under conditions leading to loss of the TSC1-TSC2 complex. Phosphorylates POLDIP3